Reaction: NADH (MNXM10) + H(+) (MNXM1) + betaine aldehyde (MNXM457) = NAD(+) (MNXM8) + choline (MNXM90)
Mass and charge balanced.
Compounds:
- NADH (MNXM10; chebi:57945), C21H27N7O14P2, charge -2, SMILES NC(=O)C1=CN([C@@H]2O[C@H](COP(=O)([O-])OP(=O)([O-])OC[C@H]3O[C@@H](N4C=NC5=C4N=CN=C5N)[C@H](O)[C@@H]3O)[C@@H](O)[C@H]2O)C=CC1
- H(+) (MNXM1; mnx:PROTON), H, charge 1, SMILES [H+]
- betaine aldehyde (MNXM457; chebi:15710), C5H12NO, charge 1, SMILES C[N+](C)(C)CC=O
- NAD(+) (MNXM8; chebi:57540), C21H26N7O14P2, charge -1, SMILES NC(=O)C1=CC=C[N+]([C@@H]2O[C@H](COP(=O)([O-])OP(=O)([O-])OC[C@H]3O[C@@H](N4C=NC5=C4N=CN=C5N)[C@H](O)[C@@H]3O)[C@@H](O)[C@H]2O)=C1
- choline (MNXM90; chebi:15354), C5H14NO, charge 1, SMILES C[N+](C)(C)CCO

The same reaction in each source database:
- BiGG: Betaine aldehyde + H+ + Nicotinamide adenine dinucleotide - reduced = Choline C5H14NO + Nicotinamide adenine dinucleotide
- KEGG: Choline + NAD+ <=> Betaine aldehyde + NADH + H+
- MetaCyc: choline + NAD+ => betaine aldehyde + NADH + H+
- Rhea: choline + NAD(+) = betaine aldehyde + NADH + H(+)
- ModelSEED: NAD + Choline = NADH + H+ + Betaine aldehyde
- VMH: Nicotinamide adenine dinucleotide + Choline => h + Nicotinamide adenine dinucleotide - reduced + betaine aldehyde

Names: Choline dehydrogenase; choline dehydrogenase; R08557; RXN-6021.d; RXN-6021.e; RXN-6021.m; RXN-6021.n; alcohol dehydrogenase
EC numbers: 1.1.1; 1.1.1.1 (alcohol dehydrogenase)
Source identifiers: BiGG CHOLD, KEGG R08557, MetaCyc RXN-6021, Rhea 33051, ModelSEED rxn10770, ModelSEED rxn28318, ModelSEED rxn38396, ModelSEED rxn38397, ModelSEED rxn38398, VMH CHOLD, VMH HMR_4696
MetaNetX MNXR96697
